Curated chemical-gene interactions, Comparative Toxicogenomics Database
Organism: Pseudopleuronectes americanus

Interactions in context:
- SLC13A3 protein affects the localization of the compound (PMID 12397032)

Compound: Unithiol (MeSH D014494)
